Organism: Escherichia coli K-12
EC: 4.2.1.59
Copies in the complex: 6

## Reactions catalysed
an (R)-3-hydroxydecanoyl-[acp]  => Water + a trans-Δ2-decenoyl-[acp] 
(R)-3-hydroxyoctanoyl-[acp]  => Water +  trans oct-2-enoyl-[acp] 
(3R)-3-hydroxymyristoyl-[acp]  => Water +  trans tetradec-2-enoyl-[acp]
a (3R)-hydroxy cis Δ5-dodecenoyl-[acp] => Water + trans-Δ3-cis-Δ5-dodecenoyl-[acp]

## Function
Involved in hydro-lyase activity. Involved in saturated fatty acids biosynthesis.

Enzyme or complex: 3-hydroxy-acyl-[acyl-carrier-protein] dehydratase ((3R)-hydroxymyristoyl-[acyl-carrier-protein] dehydratase, fabZ, UniProt P0A6Q6)